Glycerolipid biosynthetic pathway enzyme localization to subcellular compartments
How lipid droplets “TAG” along: Glycerolipid synthetic enzymes and lipid storage. Huan Wang, et al. Biochim Biophys Acta. ;1862(10 Pt B):1131-1145. PMC5688854, F1

Glycerolipid biosynthetic pathway enzyme localization to subcellular compartments. Four major enzyme families control lipid synthesis including glycerol phosphate acyltransferase (GPAT), acylglycerolphosphate acyltransferase (AGPAT), lipin (phosphatidate phosphatase), and diacylglycerol aceyltransferase (DGAT) enzymes. LD: lipid droplets; iLD: initial lipid droplets; eLD: expanding lipid droplets; nLD: Nuclear lipid droplets; G-3-P: Glycerol-3-phosphate; LPA: Lysophosphatidic acid; PA: Phosphatidic acid; DAG: Diacylglycerol; TAG: Triacylglycerol; FA-CoA: Fatty acyl-CoA.

Text mining of the figure suggests these Homo sapiens genes: DGAT2, GPAT2, GPAT3, GPAT4
